SynGO synapse annotation of Ap3s1
Organism: Rattus norvegicus
Type: Gene Ontology causal activity model
Rationale: AP3S1 (AP3-σ3A) was detected in SV biochemical fractions, but not enriched as compared to the P2 fraction. AP3S1 (AP3-σ3A) and AP3S2 (AP3-σ3A) were also detected in SV biochemical fractions prepared from rat brain that were subjected to sucrose gradients and a series of western blots (PMID:9590176, Fig.4). This protein is part of the ubiquitous AP3 complex (PMID:9118953, PMID:9151686).. Experimental description: M&M: "Brain Synaptosomes and SV Purifications. Synaptosomes (P2') and SVs were purified from whole brain of 4- to 6-wk-old Sprague-Dawley rats following the same protocols used in ref. 2 and previously described in ref. 34 for SV, and in ref. 4 for P2'."

Annotated activities:
1. activity of Ap3s1 [PMID 33376223]
   occurs in: synaptic vesicle [PMID 33376223]

Gene products: Ap3s1